Reactions and enzymes of one metabolic pathway
- alcohol dehydrogenase (EC 1.1.1.1) [Homo sapiens ADH1A, ADH1B, ADH1C, ADH6, ADH7, ADH5; Mus musculus Adh1, Adh7, Adh5; Saccharomyces cerevisiae S288C ADH1, ADH2, ADH3, ADH4, ADH5, SFA1; Escherichia coli K-12 yiaY, adhE, adhP, eutG, frmA; Arabidopsis thaliana ADH1, At1g22430, At1g22440, At1g32780, At1g64710, At4g22110, At5g24760, At5g42250, ADH2]; carbonyl reductase (NADPH) (EC 1.1.1.184) [Homo sapiens CBR1, CBR3, DHRS4; Mus musculus Cbr1, Cbr2, Cbr3, Dhrs4]; alcohol dehydrogenase (NADP+) (EC 1.1.1.2) [Homo sapiens AKR1A1, AKR7A3; Mus musculus Akr1a1; Saccharomyces cerevisiae S288C ADH6, ADH7, YPR1; Escherichia coli K-12 ahr, dkgA, dkgB, gpr, yahK, yeaE, yqhD]; aldose reductase (EC 1.1.1.21) [Homo sapiens AKR1B1; Mus musculus Akr1b7, Akr1b8, Akr1b1; Saccharomyces cerevisiae S288C GRE3]; cyclohexanol dehydrogenase (EC 1.1.1.245); 3-methylbutanal reductase (EC 1.1.1.265) [Saccharomyces cerevisiae S288C GRE2]; geraniol dehydrogenase (NAD+) (EC 1.1.1.347); D-xylose reductase (NADPH) (EC 1.1.1.431) [Saccharomyces cerevisiae S288C GRE3]; glycerol dehydrogenase (EC 1.1.1.6) [Escherichia coli K-12 gldA]; alcohol dehydrogenase [NAD(P)+] (EC 1.1.1.71) [Homo sapiens CBR1; Mus musculus Cbr1]; octanol dehydrogenase (EC 1.1.1.73); aryl-alcohol dehydrogenase (EC 1.1.1.90) [Homo sapiens ADH1B, ADH1C]; (S)-limonene 6-monooxygenase (EC 1.14.14.51) [Homo sapiens CYP2C9, CYP2C19]; aldehyde dehydrogenase [NAD(P)+] (EC 1.2.1.5) [Homo sapiens ALDH3A1, ALDH3B1; Mus musculus Aldh3a1, Aldh3b1; Saccharomyces cerevisiae S288C ALD4]: an aromatic alcohol + NAD+ = an aromatic aldehyde + NADH + H+
   note: general reaction; This is a specific instance of the generic reaction with EC 1.1.1.90 .; natural substrates
   ids: KEGG R01487,R01763; MetaCyc ARYL-ALCOHOL-DEHYDROGENASE-RXN,BENZYL-ALC-DEHYDROGENASE-RXN; SABIO-RK 1862; BRENDA BR36722,BS165076_WOP
- no enzyme assigned: benzylbenzoate + H2O = H+ + benzoate + benzyl alcohol
   note: natural substrates
   ids: MetaCyc RXN-11272
- no enzyme assigned: benzylbenzoate = benzyl 1-hydroxy-6-oxocyclohex-2-ene-1-carboxylate
   note: natural substrates
   ids: MetaCyc RXN-12255
-  (EC 2.4.1): UDP-alpha-D-glucose + (2-hydroxyphenyl)methyl 1-hydroxy-6-oxocyclohex-2-ene-1-carboxylate = salicortin + UDP + H+
   note: natural substrates
   ids: MetaCyc RXN-12250
- no enzyme assigned: benzyl 1-hydroxy-6-oxocyclohex-2-ene-1-carboxylate + dioxygen + reduced two electron carrier = (2-hydroxyphenyl)methyl 1-hydroxy-6-oxocyclohex-2-ene-1-carboxylate + H2O + oxidized electron carrier
   note: natural substrates, generic
   ids: MetaCyc RXN-12251
-  (EC 1.14.13): benzoate + dioxygen + NADPH + H+ = 1-hydroxy-6-oxocyclohex-2-ene-1-carboxylate + NADP+
   note: natural substrates
   ids: MetaCyc RXN-12257
-  (EC 1.13.12): benzaldehyde + dioxygen + NADPH + H+ = 1-hydroxy-6-oxocyclohex-2-ene-1-carboxylate + H2O + NADP+
   note: This is a hypothetical reaction, that is mostl likely the sum of several individual reactions.; natural substrates
   ids: MetaCyc RXN-12259
- aminobutyraldehyde dehydrogenase (EC 1.2.1.19) [Homo sapiens ALDH1A1, ALDH9A1, ALDH2; Mus musculus Aldh1a1, Aldh9a1, Aldh2; Escherichia coli K-12 patD, puuC; Arabidopsis thaliana ALDH10A8, ALDH10A9]; succinate-semialdehyde dehydrogenase (NAD+) (EC 1.2.1.24) [Homo sapiens ALDH2, ALDH5A1; Mus musculus Aldh2, Aldh5a1; Escherichia coli K-12 puuC; Arabidopsis thaliana ALDH5F1]; benzaldehyde dehydrogenase (NAD+) (EC 1.2.1.28) [Homo sapiens ALDH1A1, ALDH1B1, ALDH3A1, ALDH3B1; Mus musculus Aldh1a1, Aldh1b1, Aldh3a1, Aldh3b1; Bacillus subtilis subsp. subtilis str. 168 yfmT]; aryl-aldehyde dehydrogenase (EC 1.2.1.29); aldehyde dehydrogenase (NAD+) (EC 1.2.1.3) [Homo sapiens ALDH1A1, ALDH1B1, ALDH3A2, ALDH3B2, ALDH7A1, ALDH9A1, ALDH2; Mus musculus Aldh1a1, Aldh1a7, Aldh1b1, Aldh3a2, Aldh3b2, Aldh3b3, Aldh7a1, Aldh9a1, Aldh2; Saccharomyces cerevisiae S288C ALD2, ALD3, HFD1; Arabidopsis thaliana ALDH22A1, ALDH2B4, ALDH2B7, ALDH2C4, ALDH3F1, ALDH3H1, ALDH3I1, ALDH7B4; Bacillus subtilis subsp. subtilis str. 168 ywdH, aldX, dhaS, aldY]; L-aminoadipate-semialdehyde dehydrogenase (EC 1.2.1.31) [Homo sapiens ALDH7A1; Mus musculus Aldh7a1; Saccharomyces cerevisiae S288C LYS2]; retinal dehydrogenase (EC 1.2.1.36) [Homo sapiens ALDH1A1, ALDH1A2, ALDH1A3, ALDH1B1, ALDH2; Mus musculus Aldh1a1, Aldh1a2, Aldh1a3, Aldh1b1, Aldh2]; long-chain-aldehyde dehydrogenase (EC 1.2.1.48) [Homo sapiens ALDH3B1, ALDH3B2; Mus musculus Aldh3b1, Aldh3b2]; aldehyde dehydrogenase [NAD(P)+] (EC 1.2.1.5) [Homo sapiens ALDH3A1, ALDH3B1; Mus musculus Aldh3a1, Aldh3b1; Saccharomyces cerevisiae S288C ALD4]; 4-hydroxybenzaldehyde dehydrogenase (NAD+) (EC 1.2.1.64) [Saccharomyces cerevisiae S288C HFD1]; salicylaldehyde dehydrogenase (EC 1.2.1.65); vanillin dehydrogenase (EC 1.2.1.67) [Bacillus subtilis subsp. subtilis str. 168 yfmT]; fluoroacetaldehyde dehydrogenase (EC 1.2.1.69); aldehyde ferredoxin oxidoreductase (EC 1.2.7.5); alcohol dehydrogenase (EC 1.1.1.1) [Homo sapiens ADH1A, ADH1B, ADH1C, ADH6, ADH7, ADH5; Mus musculus Adh1, Adh7, Adh5; Saccharomyces cerevisiae S288C ADH1, ADH2, ADH3, ADH4, ADH5, SFA1; Escherichia coli K-12 yiaY, adhE, adhP, eutG, frmA; Arabidopsis thaliana ADH1, At1g22430, At1g22440, At1g32780, At1g64710, At4g22110, At5g24760, At5g42250, ADH2]: an aromatic aldehyde + NAD+ + H2O = an aromatic acid + NADH + H+
   note: general reaction; natural substrates
   ids: KEGG R01419,R01486; MetaCyc ARYL-ALDEHYDE-DEHYDROGENASE-RXN,BENZALDEHYDE-DEHYDROGENASE-NAD+-RXN; SABIO-RK 1606; BRENDA BR29397,BR36777
- medium-chain acyl-CoA ligase (EC 6.2.1.2) [Homo sapiens ACSM2A, ACSM2B, ACSF2, ACSL3, ACSL6, ACSM1, ACSM3, ACSM4, ACSM5, ACSM6; Mus musculus Acsf2, Acsl3, Acsl6, Acsm1, Acsm2, Acsm3, Acsm4, Acsm5; Arabidopsis thaliana AAE11, AAE7]; benzoate-CoA ligase (EC 6.2.1.25) [Homo sapiens ACSM2A, ACSM2B, ACSM1; Mus musculus Acsm1, Acsm2; Arabidopsis thaliana AAE20]; anthranilate-CoA ligase (EC 6.2.1.32); 4-chlorobenzoate-CoA ligase (EC 6.2.1.33): ATP + benzoate + CoA = AMP + diphosphate + benzoyl-CoA
   note: natural substrates
   ids: KEGG R01422; MetaCyc BENZOATE--COA-LIGASE-RXN; SABIO-RK 1609; BRENDA BR77
- benzyl alcohol O-benzoyltransferase (EC 2.3.1.196): benzoyl-CoA + benzyl alcohol = CoA + benzyl benzoate
   note: natural substrates
   ids: MetaCyc RXN-6724; SABIO-RK 14186; BRENDA BR49454
-  (EC 4.2.1): benzyl 1-hydroxy-6-oxocyclohex-2-ene-1-carboxylate + H2O = 1-hydroxy-6-oxocyclohex-2-ene-1-carboxylate + benzyl alcohol + H+
   note: natural substrates
   ids: MetaCyc RXN-12253
Gene names in square brackets are Swiss-Prot proteins with that EC number.

Pathway: salicortin biosynthesis (MetaCyc pathway; reactions matched in BKMS-react)